Organism: Shewanella baltica OS155
Source: RegPrecise 3
Regulator type: Transcription factor
Size: 4 genes in 2 operons
Method: comparative genomics reconstruction; positions are relative to the first gene's start codon

Regulated operons:
- PF02525-PF00578-COG4232. Site: ACATGGTCCACT-(12)-TTATGGCTCTTA-(1)-TATGAGCCATGG at -117 (score 12.2). Genes: PF02525 (Sbal_4073): FMN-dependent NADH-azoreductase; PF00578 (Sbal_4074): AhpC/TSA family protein; COG4232 (Sbal_4075): putative thiol:disulfide interchange protein.
- PF00583. Site: TCATGGCCTAGT-(12)-TTTTGGCCCTGT-(2)-CTTAAGTCATTG at -91 (score 12). Genes: PF00583 (Sbal_4076): GCN5-related N-acetyltransferase.

Regulon: Sbal_4072 regulon
Regulator family: GntR/MocR
Regulator locus tag: Sbal_4072
Regulog: Sbal_4072 - Shewanellaceae
